KRT19: innate immunity interactions
Curated in InnateDB. Organism: Homo sapiens.

- EED physically associates with KRT19 (physical association). anti bait coimmunoprecipitation, epithelial cell, prostate gland, PMID 24457600